Ligand: Dag1
Organism: Mus musculus
Protein name: Dystroglycan 1

Receptors in cell-cell communication lists:
A0A0A6YW76: listed by OmniPath ligrecextra; PMID 30758284
Celsr3 (Cadherin EGF LAG seven-pass G-type receptor 3): listed by ConnectomeDB2025; PMID 30758284
Lama2 (Laminin subunit alpha-2): listed by Baccin 2020; most lists have ligand and receptor the other way round; ecm ligand; curators' verdict: correct; PMID 7925941
Lama4 (Laminin subunit alpha-4): listed by Baccin 2020; most lists have ligand and receptor the other way round; ecm ligand; curators' verdict: correct; PMID 27614294
Lamb1 (Laminin subunit beta-1): listed by Baccin 2020; most lists have ligand and receptor the other way round; ecm ligand; curators' verdict: correct; PMID 1741056
Lamb2 (Laminin subunit beta-2): listed by Baccin 2020; most lists have ligand and receptor the other way round; ecm ligand; curators' verdict: correct; PMID 7925941
Lamc1 (Laminin subunit gamma-1): listed by Baccin 2020; ecm ligand; curators' verdict: correct; PMID 1741056
Lamc2 (Laminin subunit gamma-2): listed by Baccin 2020; ecm ligand; curators' verdict: correct; PMID 7925941
Nrxn1 (Neurexin-1): listed by ConnectomeDB2025; inferred from the human pair; PMID 25157101
Nrxn2 (Neurexin-2): listed by ConnectomeDB2025; inferred from the human pair; PMID 11470830
Nrxn3 (Neurexin-3): listed by ConnectomeDB2025; PMID 36997523